CRISP3 (Homo sapiens): relations recorded in Comparative Toxicogenomics Database
Pathway Commons computed the links between genes from records about chemicals. Many just mean that two genes share a chemical or a treatment in the cited papers.

CRISP3 has its state changed by CXCL8 [PMID 25435355, 28238931]; HSPA1A [PMID 25435355, 31730894].
CRISP3 is affected by 17beta-estradiol [PMID 19619570]; 17beta-hydroxy-5alpha-androstan-3-one [PMID 29581250]; 2,3,7,8-tetrachlorodibenzodioxine [PMID 19619570]; CGP 52608 [PMID 28238834]; N-Nitrosopyrrolidine [PMID 32234424]; aflatoxin B1 [PMID 27153756]; benzo[a]pyrene [PMID 25435355, 27901495]; enzalutamide [PMID 29581250]; lipopolysaccharide [PMID 18192897]; malathion [PMID 37047231]; nickel atom [PMID 24768652, 25583101]; rofecoxib [PMID 17070997]; sodium arsenite [PMID 29301061]; valproic acid [PMID 24383497].
CRISP3 is in a complex with RORA.